R-loop regulation in antitumor immunity
R-loops: a key driver of inflammatory responses in cancer. Seo Yun Lee, et al. Exp Mol Med. 2025 Jul;57(7). PMC12322051, F5

a ARID1A-deficient cancer cells show enhanced R-loop formation. Loss of ARID1A, a component of the cBAF complex, leads to increased R-loop accumulation. These R-loops generate cytosolic RNA–DNA hybrids that activate the cGAS–STING pathway, triggering type I IFN production through IRF activation, ultimately promoting antitumor immunity. b SMARCAL1 deficiency affects both R-loop accumulation and immune checkpoint expression. Loss of SMARCAL1 leads to two parallel effects: R-loop accumulation that activates cGAS–STING-mediated immune responses and reduced chromatin accessibility that decreases PD-L1 expression through impaired JUN-mediated transcription. These combined effects enhance antitumor immunity. c The R-loop balance model in cancer progression. High R-loop levels (red) can inhibit Ras signaling, suppress tumor growth and dissemination, and promote antitumor immunity. Conversely, low R-loop levels (blue) are associated with EMT activation, immune escape, T cell exhaustion and reduced therapeutic efficacy

Candidate Homo sapiens genes, from OCR of the figure and alias matching: ARID1A, SMARCAL1, JUN, CGAS, CD4
